EC 2.7.8.2: diacylglycerol cholinephosphotransferase (BRENDA) (part 3 of 3)

Fagone, P.; Jackowski, S. Phosphatidylcholine and the CDP-choline cycle (2013), Biochim. Biophys. Acta, 1831, 523-532.
Organisms: Glycine max, Homo sapiens, Saccharomyces cerevisiae
Protein: LOC100775686 (I1KH05) [Glycine max]; CHPT1 (Q8WUD6), CEPT1 (Q9Y6K0) [Homo sapiens]; CPT1 (P17898) [Saccharomyces cerevisiae]
Natural substrates and products: CDP-choline + 1,2-diacyl-sn-glycerol <=> CMP + a phosphatidylcholine [Homo sapiens, Glycine max, Saccharomyces cerevisiae]; CDP-ethanolamine + 1,2-diacyl-sn-glycerol <=> CMP + a phosphatidylethanolamine [Homo sapiens]
Substrates and products: the enzyme has dual specificity for both CDP-choline and CDP-ethanolamine, EC 2.7.8.1 [Homo sapiens]; the enzyme is specific for CDP-choline, no activity with CDP-ethanolamine. The reaction occurs at the hydrophobic-hydrophilic interface of membranes which impacts kinetic behavior [Homo sapiens, Glycine max, Saccharomyces cerevisiae]
Inhibitors (-): detergent micelles that are used to deliver the DAG substrate for the assay can inhibit the reaction [Glycine max, Homo sapiens, Saccharomyces cerevisiae]
Function: malfunction (inhibition of the CPT activity reduces phospholipid synthesis and results in accumulation of CPT substrates. Reduction of phosphatidylcholine, e.g. by bacterial infection, results in apoptosis) [Homo sapiens]; malfunction (reduction of phosphatidylcholine, e.g. by bacterial infection, results in apoptosis) [Homo sapiens]; metabolism (CPT catalyzes the final step in the synthesis of phosphatidylcholine via the Kennedy pathway by the transfer of phosphocholine from CDP-choline to 1,2-diacyl-sn-glycerol. The CDP-choline and CDP-ethanolamine pathways are separate routes of phospholipid biosynthesis in mammalian cells, although the CEPT is probably a participant in both pathways) [Glycine max, Saccharomyces cerevisiae]; metabolism (CPT catalyzes the final step in the synthesis of phosphatidylcholine via the Kennedy pathway by the transfer of phosphocholine from CDP-choline to 1,2-diacyl-sn-glycerol. The CDP-choline and CDP-ethanolamine pathways are separate routes of phospholipid biosynthesis in mammalian cells, although the CEPT is probably a participant in both pathways. Molecular regulation of the CDP-choline pathway, DNA synthesis and phosphatidylcholine synthesis are not linked, overview. The CDP-choline pathway of phosphatidylcholine synthesis is essential in proliferating cells. The phosphatidylcholine pool is dynamic and the amount of PtdCho represents a balance between synthesis and degradation. phosphatidylcholine and other phospholipids are synthesized in the G2/M phase, rather than S phase. Physiological role of the CDP-choline pathway, overview) [Homo sapiens]; metabolism (the CDP-choline and CDP-ethanolamine pathways are separate routes of phospholipid biosynthesis in mammalian cells, although the CEPT is probably a participant in both pathways. The CPT activity responsible for the synthesis of platelet-activating factor (PAF) is different from those responsible for PtdCho synthesis on the basis of the enzyme's sensitivity to dithiothreitol. Molecular regulation of the CDP-choline pathway, overview. The CDP-choline pathway of phosphatidylcholine synthesis is essential in proliferating cells. The phosphatidylcholine pool is dynamic and the amount of PtdCho represents a balance between synthesis and degradation. Physiological role of the CDP-choline pathway, overview) [Homo sapiens]
Expression: expression of the gene encoding CPT, but not CEPT, EC 2.7.8.1, increases during lipopolysaccahride-induced endoplasmic reticulum biogenesis in B-lymphocytes [Homo sapiens]; up-regulated (expression of the gene encoding CPT, but not CEPT, EC 2.7.8.1, increases during lipopolysaccahride-induced endoplasmic reticulum biogenesis in B-lymphocytes) [Homo sapiens]
Localisation: endoplasmic reticulum [Homo sapiens]; endoplasmic reticulum membrane [Homo sapiens, Glycine max, Saccharomyces cerevisiae]; Golgi apparatus [Glycine max, Saccharomyces cerevisiae]; Golgi apparatus (mainly) [Homo sapiens]; membrane (an integral membrane protein) [Homo sapiens, Glycine max, Saccharomyces cerevisiae]; microsome [Homo sapiens, Glycine max, Saccharomyces cerevisiae]; mitochondrial-associated membrane (co-purifies with crude mitochondria during subcellular fractionation of organelles) [Homo sapiens, Glycine max, Saccharomyces cerevisiae]; CPT/CEPT enzymes reside in multiple subcellular membranes that can move among organelles [Homo sapiens]; the enzyme localization is not altered upon treatment of cells with brefeldin A [Homo sapiens]; nuclear membrane [Homo sapiens]
Source tissue: B-lymphocyte [Homo sapiens]
Cloning: DNA and amino acid sequence determination and analysis [Glycine max]
Application: analysis (since CPT expression is associated with elaboration of new endoplasmic reticulum membrane, it may be useful as a marker protein for endoplasmic reticulum expansion) [Homo sapiens]
Names used: CEPT [Homo sapiens]; choline phosphotransferase [Homo sapiens, Glycine max, Saccharomyces cerevisiae]; CPT [Homo sapiens, Glycine max]; CPT/CEPT [Homo sapiens]; CPT1 [Saccharomyces cerevisiae]; cf. EC 2.7.8.1 [Homo sapiens]

Wickramarathna, A.; Siloto, R.; Mietkiewska, E.; Singer, S.; Pan, X.; Weselake, R. Heterologous expression of flax phospholipid:diacylglycerol choline phosphotransferase (PDCT) increases polyunsaturated fatty acid content in yeast and Arabidopsis seeds (2015), BMC Biotechnol., 15, 63.
Organisms: Linum usitatissimum
Protein: A0A0H3U1R3, A0A0H3U1R4 (A0A0H3U1R3: PDCT1; A0A0H3U1R4: PDCT2)
Natural substrates and products: CDP-choline + 1,2-diacyl-sn-glycerol <=> CMP + a phosphatidylcholine (enzyme phosphatidylcholine diacylglycerol cholinephosphotransferase catalyzes the interconversion between phosphatidylcholine and diacylglycerol)
Substrates and products: CDP-choline + 1,2-diacyl-sn-glycerol <=> CMP + a phosphatidylcholine
Source tissue: embryo (developing, the isozymes are both highly expressed during the mid to late stages, 8 to 16 days after anthesis, DAA, of embryo development, peaking at approximately 11 DAA with transcript levels decreasing dramatically after 16 DAA to nearly undetectable levels for the remainder of seed development); isozymes LuPDCT1 and LuPDCT2 exhibit similar spatiotemporal patterns of expression. Both LuPDCT1 and LuPDCT2 are expressed at very low levels in all vegetative and floral tissues tested, stem, leaves, shoot apex, root and flowers; seed
Cloning: gene PDCT1, DNA and amino acid sequence determination and analysis, sequence comparisons and phylogenetic tree, the gene sequences of isozymes LuPDCT1 and LuPDCT2 show very high nucleotide sequence identity of 97%, functional complementation of the enzyme-deficient rod1 mutant of Arabidopsis thaliana by expression of the seed-speficic isozymes, restoring polyunsaturated fatty acid levels (16.4% and 19.7% increases in C18-PUFAs, respectively, with a concomitant decrease in the proportion of oleic acid). Functional coexpression of the isozymes with fatty acid desaturases FAD2 and FAD3 in Saccharomyces cerevisiae leads to increased polyunsaturated fatty acid levels; gene PDCT2, DNA and amino acid sequence determination and analysis, sequence comparisons and phylogenetic tree, the gene sequences of isozymes LuPDCT1 and LuPDCT2 show very high nucleotide sequence identity of 97%, functional complementation of the enzyme-deficient rod1 mutant of Arabidopsis thaliana by expression of the seed-speficic isozymes, restoring polyunsaturated fatty acid levels (16.4% and 19.7% increases in C18-PUFAs, respectively, with a concomitant decrease in the proportion of oleic acid). Functional coexpression of the isozymes with fatty acid desaturases FAD2 and FAD3 in Saccharomyces cerevisiae leads to increased polyunsaturated fatty acid levels
Names used: PDCT; PDCT1; PDCT2; phosphatidylcholine diacylglycerol cholinephosphotransferase; phospholipid:diacylglycerol choline phosphotransferase

Sousa, C.S.; Barros, B.A.; Barh, D.; Ghosh, P.; Azevedo, V.; Barros, E.G.; Moreira, M.A. In silico characterization of 1,2-diacylglycerol cholinephosphotransferase and lysophosphatidylcholine acyltransferase genes in Glycine max L. Merrill (2016), Genet. Mol. Res., 15, gmr.15038974.
Organisms: Glycine max
Protein: AAPT1 (Q39810) (gene GLYMA_12G0819001 or glyma12g08720)
Natural substrates and products: CDP-choline + 1,2-diacyl-sn-glycerol <=> CMP + a phosphatidylcholine
Function: metabolism (CPT is a key enzyme in the metabolism of oil in soybean seeds, the enzyme is involved in lipid biosynthesis in soybean seeds and is important for triacylglycerol biosynthesis, together with lysophosphatidylcholine acyltransferase, EC 2.3.1.23. diacylglycerol can also be converted to triacylglycerol by acylation at position 3 of the glycerol molecule in a reaction catalyzed by diacylglycerol acyltransferase, EC 2.3.1.20); physiological function (the enzyme produces membrane lipids by reversibly converting diacylglycerol into phosphatidylcholine, which is a substrate for polyunsaturated fatty acid biosynthesis and can replenish the pool of acyl-CoA through the action of cytoplasmic lysophosphatidylcholine acyltransferase)
Expression: up-regulated (gene cis-elements respond to biotic and abiotic stress, the enzyme is expressed under conditions of water or salinity stress, during infection with pathogens, in response to salicylic acid signaling, during somatic embryo differentiation, in immature seeds, in root tissues, and in soybean calli grown in the dark)
Localisation: endoplasmic reticulum membrane (a transmembrane enzyme)
Source tissue: flower; leaf (young); tissue-specific enzyme expression analysis by virtual expression analysis from RNASeq data; pod; root; root nodule; seed
Subunits: the enzyme contains domains for a CDP-alcohol phosphatidyltransferase, choline/ethanolamine phosphotransferase, and signal peptide and transmembrane regions (nine transmembrane regions in the protein encoded by Glyma12g08720 and eight transmembrane regions in the protein encoded by Glyma02g14210)
Cloning: gene GLYMA_12G0819001, DNA and amino acid sequence determination, analysis, and comparison, gene modeling using sequences Glyma02g14210 and Glyma12g08720, the soybean genome possesses two loci encoding the enzyme CPT, overview. Presence of binding sites for DNA-binding with one finger proteins in promoter regions of the gene model encoding CPT
Names used: 1,2-diacylglycerol cholinephosphotransferase; CPT; Glyma02g14210 (locus name); Glyma12g08720 (locus name); GLYMA_12G0819001

Vacaru, A.M.; van den Dikkenberg, J.; Ternes, P.; Holthuis, J.C. Ceramide phosphoethanolamine biosynthesis in Drosophila is mediated by a unique ethanolamine phosphotransferase in the Golgi lumen (2013), J. Biol. Chem., 288, 11520-11530.
Organisms: Drosophila melanogaster
Protein: CG7149 (Q8T0S3)
Natural substrates and products: CDP-choline + 1,2-diacyl-sn-glycerol <=> CMP + a phosphatidylcholine; CDP-ethanolamine + 1,2-diacyl-sn-glycerol <=> CMP + a phosphatidylethanolamine; the enzyme has dual specificity for both CDP-choline and CDP-ethanolamine, EC 2.7.8.1
Function: evolution (the enzyme belongs to the CEPT subfamily)
Localisation: Golgi apparatus
Cloning: gene CG7149, DNA and amino acid sequence determination and analysis, phylogenetic analysis, recombinant expression from vector mammalian expression vector pcDNA3.1/V5-His-TOPO in HeLa cells and in Drosophila S2 cells
Names used: CEPT; CG7149; CG7149, isoform A (UniProt); dCCS3; diacylglycerol cholinephosphotransferase

Guan, R.; Li, X.; Hofvander, P.; Zhou, X.R.; Wang, D.; Stymne, S.; Zhu, L.H. RNAi targeting putative genes in phosphatidylcholine turnover results in significant change in fatty acid composition in Crambe abyssinica seed oil (2015), Lipids, 50, 407-416.
Organisms: Crambe hispanica subsp. abyssinica
Protein: cv. Galactica
Source tissue: seed oil composition of wild-type and enzyme-RNAi targeted mutant lines, overview; seed (developing)
Variants: transgenic lines expressing RNA interference (RNAi) targeting either single or double genes show significant changes in the fatty acid composition of seed oil, i.e. an increase in oleic acid (18:1) in all transgenic lines, and a cumulative effect of increased 18:1 in the LPCAT-PDCT double-gene RNAi. PDCT single-gene RNAi has no obvious effect on the level of 22:1 fatty acid
Cloning: genes PDCT1 and PDCT2, DNA and amino acid sequence determination and analysis, sequence comparisons
Names used: PDCT; PDCT1; PDCT2; phosphatidylcholine:diacylglycerol cholinephosphotransferase

Zayed, M.A.; Jin, X.; Yang, C.; Belaygorod, L.; Engel, C.; Desai, K.; Harroun, N.; Saffaf, O.; Patterson, B.W.; Hsu, F.F.; Semenkovich, C.F. CEPT1-mediated phospholipogenesis regulates endothelial cell function and ischemia-induced angiogenesis through PPARalpha (2020), Diabetes, 70, 549-561 .
Organisms: Homo sapiens, Mus musculus
Protein: CEPT1 (Q9Y6K0) (cf. EC 2.7.8.1) [Homo sapiens]; Cept1 (Q8BGS7) (cf. EC 2.7.8.1) [Mus musculus]
Function: physiological function (endothelial cells of mice carrying a conditional endothelial cell-specific deletion of Cept1 demonstrate decreased proliferation, migration, and tubule formation, and mice carrying the conditional deletion have reduced perfusion and angiogenesis in ischemic hind-limbs. Peripheral ischemic recovery and PPARalpha signaling is further compromised by Streptozotocin-induced diabetes, and ameliorated by feeding fenofibrate) [Mus musculus]
Source tissue: artery (CEPT1 is elevated in diseased lower extremity arterial intima of individuals with peripheral arterial disease and diabetes) [Homo sapiens, Mus musculus]; carotid artery (CEPT1 is elevated in carotid plaque of patients with diabetes) [Homo sapiens, Mus musculus]; endothelium (CEPT1 is elevated in diseased lower extremity arterial intima of individuals with peripheral arterial disease and diabetes) [Homo sapiens, Mus musculus]
Names used: CEPT1 (cf. EC 2.7.8.1) [Homo sapiens, Mus musculus]; choline/ethanolaminephosphotransferase 1 [Mus musculus]

Lager, I.; Jeppson, S.; Gippert, A.; Feussner, I.; Stymne, S.; Marmon, S. Acyltransferases regulate oil quality in Camelina sativa through both acyl donor and acyl acceptor specificities (2020), Front. Plant Sci., 11, 1144 .
Organisms: Camelina sativa
Substrates and products: CDP-choline + 1,2-dilinolenoyl-sn-glycerol -> CMP + 1,2-dilinolenoylphosphatidylcholine; PDCT accepts substrates with different desaturation levels. PDCT is unable to use diacylglycerols with ricineoleyl groups, and the presence of this substrate also inhibits PDCT from using other diacylglycerol moieties
Metals and ions: Mg2+ (assay in presence of 5 mM)
Localisation: microsome
Source tissue: seed
Cloning: expression in H1246 yeast
Names used: PDCT

Horibata, Y.; Elpeleg, O.; Eran, A.; Hirabayashi, Y.; Savitzki, D.; Tal, G.; Mandel, H.; Sugimoto, H. EPT1 (selenoprotein I) is critical for the neural development and maintenance of plasmalogen in humans (2018), J. Lipid Res., 59, 1015-1026 .
Organisms: Homo sapiens
Protein: CEPT1 (Q9Y6K0)
Function: physiological function (CEPT1 is important for phosphatidylethanolamine formation from fatty acids such as 32:2, 32:1, 34:2, and 34:1, i.e. reaction of EC 2.7.8.1. Brefeldin A treatment does not significantly affect the levels of the different phosphatidylethanolamine species. CEPT1 greatly prefers diacylglycerols 16:0-18:1 to other acceptors)
Localisation: endoplasmic reticulum
Source tissue: HEK-293 cell
Names used: CEPT1

Vences-Guzman, M.A.; Paula Goetting-Minesky, M.; Guan, Z.; Castillo-Ramirez, S.; Cordoba-Castro, L.A.; Lopez-Lara, I.M.; Geiger, O.; Sohlenkamp, C.; Christopher Fenno, J. 1,2-Diacylglycerol choline phosphotransferase catalyzes the final step in the unique Treponema denticola phosphatidylcholine biosynthesis pathway (2017), Mol. Microbiol., 103, 896-912 .
Organisms: Treponema denticola, Treponema denticola DSM 14222
Protein: TDE_0021 (Q73RR4) [Treponema denticola, Treponema denticola DSM 14222]
Substrates and products: CDP-choline + 1,2-diacyl-sn-glycerol -> CMP + a phosphatidylcholine [Treponema denticola, Treponema denticola DSM 14222]
Metals and ions: Co2+ (about 50% of the activity with Mn2+) [Treponema denticola]; Mg2+ (about 10% of the activity with Mn2+) [Treponema denticola]; Mn2+ (required for full activity) [Treponema denticola]; no substitute for Mn2+: Ca2+, Cu2+, Ni2+ [Treponema denticola]
Inhibitors (-): EDTA (complete inhibition) [Treponema denticola]
Function: physiological function (expression of Cpt complements a Saccharomyces cerevisiae CPT1 mutant, and expression of the entire Treponema denticola LicCA-Cpt pathway in Escherichia coli results in phosphatidylcholine biosynthesis) [Treponema denticola]
Cloning: expression in Escherichia coli [Treponema denticola]
Names used: CPT [Treponema denticola]; TDE0021 [Treponema denticola]

Yu, X.H.; Cai, Y.; Chai, J.; Schwender, J.; Shanklin, J. Expression of a lychee phoshatidylcholine diacylglycerol cholinephosphotransferase with an Escherichia coli cyclopropane synthase enhances cyclopropane fatty acid accumulation in camelina seeds (2019), Plant Physiol., 180, 1351-1361 .
Organisms: Litchi chinensis
Protein: A0A2R2WT05
Substrates and products: CDP-choline + 1,2-diacylglycerol <=> CMP + a phosphatidylcholine; CMP + a phosphatidylcholine <=> CDP-choline + 1,2-diacylglycerol
Application: synthesis (heterologous expression in Camelina sativa of lychee phosphatidylcholine diacylglycerol cholinephosphotransferase PDCT. Camelina lines coexpressing PDCT and Escherichia coli cyclopropane synthase CPS show up to a 50% increase of cyclopropane fatty acids in mature seed, relative to the CPS background. The expression of PDCT strongly reduces the level of C18:1 substrate at phosphatidylcholine sn-1 and phosphatidylcholine sn-2 (i.e. the sites of cyclopropane fatty acids synthesis), while the levels of cyclopropane fatty acids increased in phosphatidylcholine sn-2, diacylglycerol sn-1 and diacylglycerol sn-2, and both sn-1/3 and sn-2 positions in triacylglycerol)
Names used: phosphatidylcholine diacylglycerol cholinephosphotransferase

Bai, Y.; Zhu, X.; Guo, X.; Zhang, W.; Zhang, G.; Chen, H.; Zhang, Q. Molecular cloning and functional characterization of GmAAPTs from soybean (Glycine max) (2020), Plant Signal. Behav., 16, 1845048 .
Organisms: Glycine max
Protein: LOC100782910 (K7K808), AAPT1 (Q39810)
Substrates and products: CDP-choline + 1,2-diacyl-sn-glycerol -> CMP + a phosphatidylcholine
Function: physiological function (isoforms AAPT1 and AAPT2 contribute to phosphatidylcholine and phosphatidylethanolamine synthesis and exhibit choline/ethanolamine phosphotransferase-like enzymatic properties. The overexpression of AAPT1 and AAPT2 in Arabidopsis leads to reduced levels of seed triacylglycerol and polyunsaturated fatty acids and decreases seed germination under freezing stress)
Localisation: endoplasmic reticulum; Golgi apparatus
Cloning: expression in Arabidopsis thaliana
Names used: AAPT1; AAPT2; aminoalcoholphosphotransferase (cf. EC 2.7.8.1); Glyma.02G128300; Glyma.12G081900